Caption: A proposed model for the coordinated regulation of MMP-3 transcription by IKKɛ. A diagrammatic representation is shown based on our and other data for potential mechanisms of action of IKKɛ in transcriptional regulation of MMP-3. PMA-mediated activation of PKCα results in the formation of a protein complex that recruits IKKɛ to the plasma membrane where it can be further activated and directly phosphorylate Akt. PI3K activity is required for the recruitment of Akt to the plasma membrane and this may be provided by the presence of IGF-IR. Phospho-Akt can activate the canonical IKK pathway, resulting in nuclear translocation of the p65 transcription factor. The requirement for ERK pathway activation in MMP-3 induction by PMA may indicate that it () acts together with p65 to enhance signaling and/or () it is required for Akt-mediated activation of p65, as was also shown with the p38 MAPK.
Paper: The inhibitor of kappa B kinase-epsilon regulates MMP-3 expression levels and can promote lung metastasis. E Seccareccia, et al. Oncogenesis. 2014 Aug;3(8):e116. PMC5189963, Figure 9
Pathway figure: Proposed model for the coordinated regulation of MMP-3 transcription by IKKɛ
